BN 50739
Mus musculus, Comparative Toxicogenomics Database, MeSH C064509

Interactions in context:
- BN 50739 inhibits the reaction [Platelet Activating Factor results in increased degradation of NFKBIA protein] (PMID 10921504)
- BN 50739 inhibits the reaction [Platelet Activating Factor results in increased expression of TNF mRNA] (PMID 10921504)
